Organism: Homo sapiens
Source: UniProt keyword, keyword

Members (281):
AAAS, AAMP, AHI1, AMBRA1, APAF1, ARPC1A, ARPC1B, ATG16L1, ATG16L2, BCAS3, BIRC6, BOP1, BRWD1, BRWD3, BTRC, BUB3, CDC20, CDC20B, CDC40, CFAP251, CFAP337, CFAP43, CFAP44, CFAP52, CFAP57, CHAF1B, CIAO1, COP1, COPA, COPB2, CORO1A, CORO1B, CORO1C, CORO2A, CORO2B, CORO6, CORO7, CSTF1, DAW1, DCAF1, DCAF10, DCAF11, DCAF12, DCAF12L1, DCAF12L2, DCAF13, DCAF4, DCAF4L1, DCAF4L2, DCAF5
DCAF6, DCAF7, DCAF8, DCAF8L1, DCAF8L2, DDB2, DENND3, DMWD, DMXL1, DMXL2, DNAAF10, DNAI1, DNAI2, DNAI3, DNAI4, DPH7, DTL, DYNC1I1, DYNC1I2, DYNC2I1, DYNC2I2, EDC4, EED, EIF2A, EIF3B, EIF3I, EIPR1, ELP2, EML1, EML2, EML3, EML4, EML5, EML6, ERCC8, FBXW10, FBXW10B, FBXW11, FBXW12, FBXW2, FBXW4, FBXW5, FBXW7, FBXW8, FBXW9, FZR1, GEMIN5, GNB1, GNB1L, GNB2
GNB3, GNB4, GNB5, GRWD1, GTF3C2, HERC1, HIRA, IFT122, IFT140, IFT172, IFT80, KATNB1, KCTD3, KIF21A, KIF21B, LLGL1, LLGL2, LRBA, LRRK1, LRRK2, LRWD1, LYST, MAPKBP1, MED16, MIOS, MLST8, NBAS, NBEA, NBEAL1, NBEAL2, NEDD1, NLE1, NOL10, NSMAF, NUP37, NUP43, NWD1, NWD2, PAAF1, PAFAH1B1, PAK1IP1, PALB2, PAN2, PEX7, PHIP, PIK3R4, PLAA, PLRG1, POC1A, POC1B
PPP2R2A, PPP2R2B, PPP2R2C, PPP2R2D, PPWD1, PREB, PRPF19, PRPF4, PWP1, PWP2, RACK1, RAE1, RBBP4, RBBP5, RBBP7, RFWD3, RIC1, RPTOR, RRP9, SCAP, SEC13, SEC31A, SEC31B, SEH1L, SHKBP1, SKIC8, SMU1, SNRNP40, SPAG16, STRAP, STRN, STRN3, STRN4, STXBP5, STXBP5L, TAF5, TAF5L, TBC1D31, TBL1X, TBL1XR1, TBL1Y, TBL2, TBL3, TECPR2, TEP1, THOC3, THOC6, TLE1, TLE2, TLE3
TLE4, TLE6, TLE7, TRAF7, TULP4, UTP15, UTP18, UTP4, VPS8, WDCP, WDFY1, WDFY2, WDFY3, WDFY4, WDHD1, WDPCP, WDR1, WDR11, WDR12, WDR13, WDR17, WDR18, WDR19, WDR20, WDR24, WDR25, WDR26, WDR27, WDR3, WDR31, WDR33, WDR35, WDR36, WDR37, WDR38, WDR4, WDR41, WDR43, WDR44, WDR45, WDR45B, WDR46, WDR47, WDR48, WDR5, WDR53, WDR54, WDR55, WDR59, WDR5B
WDR6, WDR62, WDR64, WDR7, WDR70, WDR72, WDR73, WDR74, WDR75, WDR76, WDR77, WDR81, WDR82, WDR83, WDR86, WDR87, WDR88, WDR89, WDR90, WDR91, WDR93, WDR97, WDSUB1, WDTC1, WIPI1, WIPI2, WRAP53, WRAP73, WSB1, WSB2, ZNF106

Category: WD repeat